Escherichia_coli_MG1655_HMOs (BioModels MODEL2405300001): Tropane, piperidine and pyridine alkaloid biosynthesis
Organism: Escherichia coli
2 reactions and 6 genes.
The model assigns no subsystems; reactions are grouped by the KEGG pathway of their KEGG reaction, so a group may be only a fragment of its pathway.

1. Lysine decarboxylase, EC 4.1.1.18
   H+ + L-Lysine → 1,5-Diaminopentane + CO2  (cytosol)
   Genes: NP_414728.1 or NP_418555.1

2. Phenylalanine transaminase, EC 2.6.1.1, 2.6.1.5, 2.6.1.57, 2.6.1.9
   2-Oxoglutarate + L-Phenylalanine ⇌ L-Glutamate + Phenylpyruvate  (cytosol)
   Genes: NP_415133.1 or NP_415448.1 or NP_418478.1 or YP_026247.1